L-lysine biosynthesis via DAP pathway in Oryza sativa subsp. japonica (Rice)

Class: Amino-acid biosynthesis

Sub-pathway: (S)-tetrahydrodipicolinate from L-aspartate
Step 4 of 4: Probable 4-hydroxy-tetrahydrodipicolinate reductase 1, chloroplastic, gene DAPB1 (Os02g0436400), UniProt Q67W29, EC 1.17.1.8
  (S)-2,3,4,5-tetrahydrodipicolinate + NAD(+) + H2O = (2S,4S)-4-hydroxy-2,3,4,5-tetrahydrodipicolinate + NADH + H(+) [RHEA:35323]
  (S)-2,3,4,5-tetrahydrodipicolinate + NADP(+) + H2O = (2S,4S)-4-hydroxy-2,3,4,5-tetrahydrodipicolinate + NADPH + H(+) [RHEA:35331]
  Location: Plastid, chloroplast
Step 4 of 4: Probable 4-hydroxy-tetrahydrodipicolinate reductase 2, chloroplastic, gene DAPB2 (Os03g0245100), UniProt Q10P67, EC 1.17.1.8
  (S)-2,3,4,5-tetrahydrodipicolinate + NAD(+) + H2O = (2S,4S)-4-hydroxy-2,3,4,5-tetrahydrodipicolinate + NADH + H(+) [RHEA:35323]
  (S)-2,3,4,5-tetrahydrodipicolinate + NADP(+) + H2O = (2S,4S)-4-hydroxy-2,3,4,5-tetrahydrodipicolinate + NADPH + H(+) [RHEA:35331]
  Location: Plastid, chloroplast
  Function: Catalyzes the conversion of 4-hydroxy-tetrahydrodipicolinate (HTPA) to tetrahydrodipicolinate.

Sub-pathway: LL-2,6-diaminopimelate from (S)-tetrahydrodipicolinate (aminotransferase route)
Step 1 of 1: Probable LL-diaminopimelate aminotransferase, chloroplastic, gene AGD2 (Os03g0299900), UniProt Q10MQ2, EC 2.6.1.83
  (2S,6S)-2,6-diaminopimelate + 2-oxoglutarate = (S)-2,3,4,5-tetrahydrodipicolinate + L-glutamate + H2O + H(+) [RHEA:23988]
  Cofactors: pyridoxal 5'-phosphate
  Location: Plastid, chloroplast

Sub-pathway: DL-2,6-diaminopimelate from LL-2,6-diaminopimelate
Step 1 of 1: Diaminopimelate epimerase, chloroplastic, gene DAPF (Os12g0567200), UniProt Q2QNF7, EC 5.1.1.7
  (2S,6S)-2,6-diaminopimelate = meso-2,6-diaminopimelate [RHEA:15393]
  Location: Plastid, chloroplast

Sub-pathway: L-lysine from DL-2,6-diaminopimelate
Step 1 of 1: Probable diaminopimelate decarboxylase, chloroplastic, gene LYSA (Os02g0440000), UniProt Q6ZG77, EC 4.1.1.20
  meso-2,6-diaminopimelate + H(+) = L-lysine + CO2 [RHEA:15101]
  Cofactors: pyridoxal 5'-phosphate
  Location: Plastid, chloroplast
  Function: Specifically catalyzes the decarboxylation of meso-diaminopimelate (meso-DAP) to L-lysine.
